Type: synthetic organic

Targets:
1. Kir3.1 [KCNJ3] (activator, activation; pEC50 6.8; human; PMID 28697302)
2. Kir3.1 [KCNJ3] (activator, activation; pEC50 6.1; human; PMID 28697302)

Ligand: VU0810464